MNXR196784: delphinidin 3-O-glucoside 5-O-glucosyltransferase (vanilloyl-glucose)

Reaction: Mirtillin (MNXM1368205) + 1-O-(4-hydroxy-3-methoxybenzoyl)-beta-D-glucose (MNXM97184) = Delphin (MNXM1371156) + H(+) (MNXM1) + vanillate (MNXM982)
Mass and charge balanced.
Compounds:
- Mirtillin (MNXM1368205; seedM:cpd08920), C21H20O12, charge 0, SMILES O=C1C=C(O)C=C2OC(C3=CC(O)=C(O)C(O)=C3)=C(O[C@@H]3O[C@H](CO)[C@@H](O)[C@H](O)[C@H]3O)C=C12
- 1-O-(4-hydroxy-3-methoxybenzoyl)-beta-D-glucose (MNXM97184; chebi:71512), C14H18O9, charge 0, SMILES COC1=C(O)C=CC(C(=O)O[C@@H]2O[C@H](CO)[C@@H](O)[C@H](O)[C@H]2O)=C1
- Delphin (MNXM1371156; seedM:cpd15028), C27H30O17, charge 0, SMILES O=C1C=C2OC(C3=CC(O)=C(O)C(O)=C3)=C(O[C@@H]3O[C@H](CO)[C@@H](O)[C@H](O)[C@H]3O)C=C2C(O[C@@H]2O[C@H](CO)[C@@H](O)[C@H](O)[C@H]2O)=C1
- H(+) (MNXM1; mnx:PROTON), H, charge 1, SMILES [H+]
- vanillate (MNXM982; chebi:16632), C8H7O4, charge -1, SMILES COC1=C(O)C=CC(C(=O)[O-])=C1
EC numbers: 2.4.1.299 (cyanidin 3-O-glucoside 5-O-glucosyltransferase (acyl-glucose))

The same reaction in each source database:
- ModelSEED rxn43200 (delphinidin 3-O-glucoside 5-O-glucosyltransferase (vanilloyl-glucose)): Mirtillin + 1-O-Vanilloyl-beta-D-glucose = H+ + Vanillate + Delphin
